Mcf2 (MGI:MGI:96932)
Organism: Mus musculus
Type: Gene Ontology causal activity model

Annotated activities:
- Mcf2 has guanyl-nucleotide exchange factor activity [PMID 8464478]
- Mcf2 acts causally upstream of or within dendrite development [PMID 11940671]
- Mcf2 acts causally upstream of or within cellular response to leukemia inhibitory factor [PMID 20439489]
- Mcf2 has protein binding; input Rhog [PMID 8464478]
- Mcf2 has protein binding; input Rhoc [PMID 8464478]
- Mcf2 has protein binding; input Ccpg1 [PMID 17000758]